Possible Homo sapiens genes, matched automatically to the figure's text: HMGB1, HGF, CXCL12, PTPN11, AHR, CXCR4, KLF7, TSC2, TSC1, MTOR
Possible Mus musculus genes, matched automatically to the figure's text: Hmgb1, Hgf, Cxcl12, Ptpn11, Ahr, Cxcr4, Klf7, Tsc2, Tsc1, Apk, Mtor

Caption: Systemic signals such as HMGB1, HGFA, and the environmental pollutant TCDD (commonly known as dioxin) promote Galert features in MuSCs through mTORC1 signaling. The Notch signaling pathway, critical for the maintenance of the quiescent state of MuSCs, was recently described to block proliferation and activation through KLF7-p21 and miRNA-708-Notch-migration axes, respectively. Finally, PTPN11/MAPK signals and cytosolic p57 are compatible with proliferation and activation of MuSCs. Color code: blue, receptor; beige, protein; purple, pathway.
Paper: Perspectives on skeletal muscle stem cells. F. Relaix, et al. Nat Commun. 2021;12:692. PMC7846784, F1
Pathway figure: Perspectives on skeletal muscle stem cells
